Pathway figure: Cytokines released during exercise and diet on the NLRP3 inflammasome pathway
Paper: Exerkines mitigating Alzheimer's disease progression by regulating inflammation: Focusing on macrophage/microglial NLRP3 inflammasome pathway. Jaehwan Cheon, et al. Alzheimers Dement. 2025 Feb;21(2). PMC11848186, F3
Automatic matches of the figure's words to Homo sapiens gene names (unchecked): TLR1, TLR2, TLR3, TLR4, TLR5, TLR6, TLR7, TLR8, TLR9, TLR10, CHUK, IKBKB, IKBKG, IKBKE, TBK1, NFKB1, NLRP3, STS, PYCARD, IL18, CASP1, IL1A, IL1B

Caption: Effects of cytokines released during exercise and diet on the NLRP3 inflammasome pathway. Exerkines, which are cytokines released during exercise, represent inhibitory effects on the NLRP3 inflammasome signaling pathway, promote M2 polarization, and help reduce inflammation and AD progression. AD, Alzheimer's disease; ASC, apoptosis‐associated speck‐like protein containing a caspase recruitment domain; BHB, β‐hydroxybutyrate; CASP, caspase; CO, carbon monoxide; DAMP, damage‐associated molecular pattern; IKK, inhibitory κB kinase; IL, interleukin; METRNL, meteorin‐like; NF‐κB, nuclear factor κ‐light‐chain‐enhancer of activated B cells; NLRP3, nucleotide‐binding domain, leucine rich–containing family, pyrin domain–containing protein 3; PAMP, pathogen associated molecular pattern; ROS, reactive oxygen species; TLR, toll‐like receptor
